Phenoxymethylpenicillin Predicted Metabolism Pathway (SMP0174851)

Organism: Homo sapiens
Category: Metabolic

Description
Metabolites of Phenoxymethylpenicillin are predicted with biotransformer.

Proteins
Cytochrome P450 1A2 (CYP1A2, P05177); Cytochrome P450 3A4 (CYP3A4, P08684)

Compounds and other labels in the diagram
Liver

References
PMID 35536252, PMID 2575218, PMID 3755823, PMID 3462722, PMID 11181494, PMID 3460094, PMID 3267210